Indomethacin (part 3 of 3)
Mus musculus, Comparative Toxicogenomics Database, MeSH D007213

- [[Water deficiency co-treated with NG-Nitroarginine Methyl Ester co-treated with Indomethacin co-treated with Iohexol] affects creatinine metabolic process] which results in increased abundance of Creatine, in Urine (PMID 38705399)
- Indomethacin inhibits the reaction [Crotalid Venoms results in increased detection of mechanical stimulus involved in sensory perception of pain], in Foot (PMID 33259823)
- Famotidine inhibits the reaction [[Indomethacin results in increased detection of oxidative stress] which results in increased abundance of Malondialdehyde], in Stomach (PMID 38447874)
- Indomethacin results in increased detection of oxidative stress, in Stomach (PMID 38447874)
- [Indomethacin results in increased detection of oxidative stress] which results in increased abundance of Malondialdehyde, in Stomach (PMID 38447874)
- Quercetin analog inhibits the reaction [[Indomethacin results in increased detection of oxidative stress] which results in increased abundance of Malondialdehyde], in Stomach (PMID 38447874)
- Quercetin inhibits the reaction [[Indomethacin results in increased detection of oxidative stress] which results in increased abundance of Malondialdehyde], in Stomach (PMID 38447874)
- [1-Methyl-3-isobutylxanthine co-treated with Dexamethasone co-treated with INS protein co-treated with Indomethacin] results in increased fat cell differentiation, in 3T3-L1 Cells (PMID 30055130)
- hispidulin inhibits the reaction [[1-Methyl-3-isobutylxanthine co-treated with Dexamethasone co-treated with INS protein co-treated with Indomethacin] results in increased fat cell differentiation], in 3T3-L1 Cells (PMID 30055130)
- Berberine inhibits the reaction [[[Water deficiency co-treated with NG-Nitroarginine Methyl Ester co-treated with Indomethacin co-treated with Iohexol] affects glutathione metabolic process] which results in decreased abundance of Glutathione], in Kidney Cortex (PMID 38705399)
- Famotidine inhibits the reaction [[Indomethacin affects glutathione metabolic process] which results in decreased abundance of Glutathione], in Stomach (PMID 38447874)
- Indomethacin affects glutathione metabolic process, in Stomach (PMID 38447874)
- [Indomethacin affects glutathione metabolic process] which results in decreased abundance of Glutathione, in Stomach (PMID 38447874)
- Quercetin analog inhibits the reaction [[Indomethacin affects glutathione metabolic process] which results in decreased abundance of Glutathione], in Stomach (PMID 38447874)
- Quercetin inhibits the reaction [[Indomethacin affects glutathione metabolic process] which results in decreased abundance of Glutathione], in Stomach (PMID 38447874)
- [Water deficiency co-treated with NG-Nitroarginine Methyl Ester co-treated with Indomethacin co-treated with Iohexol] affects glutathione metabolic process, in Kidney Cortex (PMID 38705399)
- [[Water deficiency co-treated with NG-Nitroarginine Methyl Ester co-treated with Indomethacin co-treated with Iohexol] affects glutathione metabolic process] which results in decreased abundance of Glutathione, in Kidney Cortex (PMID 38705399)
- Indomethacin inhibits the reaction [Lipopolysaccharides results in increased leukocyte chemotaxis], in Testis, Muscles (PMID 18823975)
- [Indomethacin binds to 3,3-dimethylbutan-1-ol] inhibits the reaction [Mustard Gas results in increased leukocyte chemotaxis involved in inflammatory response], in Dermis, Leukocytes (PMID 29127031)
- Indomethacin inhibits the reaction [Nickel results in increased leukocyte chemotaxis involved in inflammatory response], in Skin (PMID 27452194)
- Famotidine inhibits the reaction [Indomethacin results in increased leukocyte migration involved in inflammatory response], in Stomach (PMID 38447874)
- Indomethacin inhibits the reaction [Carrageenan results in increased leukocyte migration involved in inflammatory response], in Pleural Cavity (PMID 29499192)
- Indomethacin results in increased leukocyte migration involved in inflammatory response, in Stomach (PMID 38447874)
- Quercetin analog inhibits the reaction [Indomethacin results in increased leukocyte migration involved in inflammatory response], in Stomach (PMID 38447874)
- Quercetin inhibits the reaction [Indomethacin results in increased leukocyte migration involved in inflammatory response], in Stomach (PMID 38447874)
- Indomethacin inhibits the reaction [IFNB1 protein results in increased lipid catabolic process], in Adipocytes (PMID 1370149)
- Indomethacin inhibits the reaction [IFNG protein results in increased lipid catabolic process], in Adipocytes (PMID 1370149)
- Indomethacin inhibits the reaction [IL1A protein results in increased lipid catabolic process], in Adipocytes (PMID 1370149)
- Indomethacin inhibits the reaction [TNF protein results in increased lipid catabolic process], in Adipocytes (PMID 1370149)
- [1-Methyl-3-isobutylxanthine co-treated with Dexamethasone co-treated with INS protein co-treated with Indomethacin] results in increased lipid droplet formation, in 3T3-L1 Cells (PMID 30055130)
- [BMP7 protein co-treated with INS1 protein co-treated with Triiodothyronine co-treated with 1-Methyl-3-isobutylxanthine co-treated with Dexamethasone co-treated with Indomethacin] results in increased lipid droplet formation, in Mesenchymal Stem Cells, Cell Line (PMID 33091441)
- hispidulin inhibits the reaction [[1-Methyl-3-isobutylxanthine co-treated with Dexamethasone co-treated with INS protein co-treated with Indomethacin] results in increased lipid droplet formation], in 3T3-L1 Cells (PMID 30055130)
- Indomethacin results in increased lipid droplet formation, in 3T3-L1 Cells (PMID 39004236)
- Berberine inhibits the reaction [[[Water deficiency co-treated with NG-Nitroarginine Methyl Ester co-treated with Indomethacin co-treated with Iohexol] results in increased lipid oxidation] which results in increased abundance of Malondialdehyde], in Kidney Cortex (PMID 38705399)
- Famotidine inhibits the reaction [[Indomethacin results in increased lipid oxidation] which results in increased abundance of Malondialdehyde], in Stomach (PMID 38447874)
- Indomethacin results in increased lipid oxidation, in Stomach (PMID 38447874)
- [Indomethacin results in increased lipid oxidation] which results in increased abundance of Malondialdehyde, in Stomach (PMID 38447874)
- Quercetin analog inhibits the reaction [[Indomethacin results in increased lipid oxidation] which results in increased abundance of Malondialdehyde], in Stomach (PMID 38447874)
- Quercetin inhibits the reaction [[Indomethacin results in increased lipid oxidation] which results in increased abundance of Malondialdehyde], in Stomach (PMID 38447874)
- [Water deficiency co-treated with NG-Nitroarginine Methyl Ester co-treated with Indomethacin co-treated with Iohexol] results in increased lipid oxidation, in Kidney Cortex (PMID 38705399)
- [[Water deficiency co-treated with NG-Nitroarginine Methyl Ester co-treated with Indomethacin co-treated with Iohexol] results in increased lipid oxidation] which results in increased abundance of Malondialdehyde, in Kidney Cortex (PMID 38705399)
- [Water deficiency co-treated with NG-Nitroarginine Methyl Ester co-treated with Indomethacin co-treated with Iohexol] results in increased mitophagy, in Kidney (PMID 38705399)
- Carbenoxolone inhibits the reaction [Indomethacin results in increased negative regulation of prostaglandin biosynthetic process], in Gastric Mucosa (PMID 32006539)
- Carbenoxolone inhibits the reaction [[Indomethacin results in increased negative regulation of prostaglandin biosynthetic process] which results in decreased abundance of Dinoprostone], in Gastric Mucosa (PMID 32006539)
- Indomethacin results in increased negative regulation of prostaglandin biosynthetic process, in Gastric Mucosa (PMID 32006539)
- [Indomethacin results in increased negative regulation of prostaglandin biosynthetic process] which results in decreased abundance of Dinoprostone, in Gastric Mucosa (PMID 32006539)
- [lupeol binds to stearic acid] inhibits the reaction [Indomethacin results in increased negative regulation of prostaglandin biosynthetic process], in Gastric Mucosa (PMID 32006539)
- [lupeol binds to stearic acid] inhibits the reaction [[Indomethacin results in increased negative regulation of prostaglandin biosynthetic process] which results in decreased abundance of Dinoprostone], in Gastric Mucosa (PMID 32006539)
- Indomethacin inhibits the reaction [Nickel results in decreased nickel cation homeostasis], in Skin (PMID 27452194)
- Indomethacin inhibits the reaction [[Nickel results in decreased nickel cation homeostasis] which results in decreased abundance of Nickel], in Skin (PMID 27452194)
- Indomethacin inhibits the reaction [lipopolysaccharide, Escherichia coli O111 B4 results in increased nitric oxide biosynthetic process], in Monocytes, Macrophages, Cell Line, Tumor (PMID 21381754)
- Indomethacin inhibits the reaction [Lipopolysaccharides results in increased nitric oxide biosynthetic process], in Macrophages, Cell Line, Transformed, Cell Line, Tumor (PMID 23994084)
- Famotidine inhibits the reaction [[Indomethacin affects nitric oxide metabolic process] which results in increased abundance of Nitric Oxide], in Stomach (PMID 38447874)
- Indomethacin affects nitric oxide metabolic process, in Stomach (PMID 38447874)
- [Indomethacin affects nitric oxide metabolic process] which results in increased abundance of Nitric Oxide, in Stomach (PMID 38447874)
- Quercetin analog inhibits the reaction [[Indomethacin affects nitric oxide metabolic process] which results in increased abundance of Nitric Oxide], in Stomach (PMID 38447874)
- Quercetin inhibits the reaction [[Indomethacin affects nitric oxide metabolic process] which results in increased abundance of Nitric Oxide], in Stomach (PMID 38447874)
- Indomethacin results in increased positive regulation of adiponectin secretion, in 3T3-L1 Cells (PMID 39004236)
- Indomethacin results in increased positive regulation of apoptotic process, in Tibia (PMID 21882223)
- PRKAA1 gene mutant form inhibits the reaction [[INS1 protein co-treated with Triiodothyronine co-treated with Dexamethasone co-treated with 1-Methyl-3-isobutylxanthine co-treated with Indomethacin] results in increased positive regulation of brown fat cell differentiation], in Adipose Tissue, White, Stromal Cells, Cells, Cultured (PMID 25761413)
- [1-Methyl-3-isobutylxanthine co-treated with Dexamethasone co-treated with Indomethacin co-treated with INS protein] results in increased positive regulation of fat cell differentiation, in Mesenchymal Stem Cells, Cells, Cultured (PMID 26492236)
- [Dexamethasone co-treated with 1-Methyl-3-isobutylxanthine co-treated with INS protein co-treated with Indomethacin co-treated with Rosiglitazone co-treated with Triiodothyronine] results in increased positive regulation of fat cell differentiation, in 3T3-L1 Cells (PMID 27605626)
- [Dexamethasone co-treated with Indomethacin co-treated with INS protein co-treated with 1-Methyl-3-isobutylxanthine] results in increased positive regulation of fat cell differentiation, in Bone Marrow, Mesenchymal Stem Cells (PMID 26824325)
- Indomethacin results in increased positive regulation of fat cell differentiation, in 3T3-L1 Cells (PMID 39004236)
- KCNMA1 gene mutant form promotes the reaction [[Dexamethasone co-treated with 1-Methyl-3-isobutylxanthine co-treated with INS protein co-treated with Indomethacin co-treated with Rosiglitazone co-treated with Triiodothyronine] results in increased positive regulation of fat cell differentiation], in 3T3-L1 Cells (PMID 27605626)
- [Dexamethasone co-treated with 1-Methyl-3-isobutylxanthine co-treated with INS protein co-treated with Indomethacin] results in increased positive regulation of fat cell proliferation, in 3T3-L1 Cells (PMID 27605626)
- paxilline inhibits the reaction [[Dexamethasone co-treated with 1-Methyl-3-isobutylxanthine co-treated with INS protein co-treated with Indomethacin] results in increased positive regulation of fat cell proliferation], in 3T3-L1 Cells (PMID 27605626)
- [Dexamethasone co-treated with 1-Methyl-3-isobutylxanthine co-treated with INS protein co-treated with Indomethacin co-treated with Rosiglitazone co-treated with Triiodothyronine] results in increased positive regulation of large conductance calcium-activated potassium channel activity, in Adipose Tissue, White, Cells, Cultured (PMID 27605626)
- [Dexamethasone co-treated with 1-Methyl-3-isobutylxanthine co-treated with INS protein co-treated with Indomethacin co-treated with Rosiglitazone co-treated with Triiodothyronine] results in increased positive regulation of large conductance calcium-activated potassium channel activity, in 3T3-L1 Cells (PMID 27605626)
- [[Dexamethasone co-treated with 1-Methyl-3-isobutylxanthine co-treated with INS protein co-treated with Indomethacin co-treated with Rosiglitazone co-treated with Triiodothyronine] results in increased positive regulation of large conductance calcium-activated potassium channel activity] which results in increased export of Potassium, in Adipose Tissue, White, Cells, Cultured (PMID 27605626)
- [[Dexamethasone co-treated with 1-Methyl-3-isobutylxanthine co-treated with INS protein co-treated with Indomethacin co-treated with Rosiglitazone co-treated with Triiodothyronine] results in increased positive regulation of large conductance calcium-activated potassium channel activity] which results in increased export of Potassium, in 3T3-L1 Cells (PMID 27605626)
- [Dexamethasone co-treated with 1-Methyl-3-isobutylxanthine co-treated with INS protein co-treated with Indomethacin co-treated with Rosiglitazone co-treated with Triiodothyronine] results in increased positive regulation of lipid storage, in Adipose Tissue, White, Cells, Cultured (PMID 27605626)
- [Dexamethasone co-treated with 1-Methyl-3-isobutylxanthine co-treated with INS protein co-treated with Indomethacin co-treated with Rosiglitazone co-treated with Triiodothyronine] results in increased positive regulation of lipid storage, in 3T3-L1 Cells (PMID 27605626)
- Indomethacin promotes the reaction [[Dexamethasone co-treated with INS protein co-treated with 1-Methyl-3-isobutylxanthine] results in increased positive regulation of lipid storage], in 3T3-L1 Cells (PMID 15273253)
- KCNMA1 gene mutant form promotes the reaction [[Dexamethasone co-treated with 1-Methyl-3-isobutylxanthine co-treated with INS protein co-treated with Indomethacin co-treated with Rosiglitazone co-treated with Triiodothyronine] results in increased positive regulation of lipid storage], in Adipose Tissue, White, Cells, Cultured (PMID 27605626)
- KCNMA1 gene mutant form promotes the reaction [[Dexamethasone co-treated with 1-Methyl-3-isobutylxanthine co-treated with INS protein co-treated with Indomethacin co-treated with Rosiglitazone co-treated with Triiodothyronine] results in increased positive regulation of lipid storage], in 3T3-L1 Cells (PMID 27605626)
- [Indomethacin binds to 3,3-dimethylbutan-1-ol] inhibits the reaction [Mustard Gas results in increased positive regulation of mast cell degranulation], in Dermis, Mast Cells (PMID 29127031)
- Indomethacin results in increased positive regulation of monocyte extravasation, in Intestine, Small (PMID 26349656)
- cobaltiprotoporphyrin inhibits the reaction [Indomethacin results in increased positive regulation of neutrophil activation], in Stomach (PMID 21873894)
- Indomethacin results in increased positive regulation of neutrophil activation, in Stomach (PMID 21873894)
- Indomethacin results in increased positive regulation of NLRP3 inflammasome complex assembly, in Intestine, Small (PMID 26349656)
- [INS1 protein co-treated with Triiodothyronine co-treated with Dexamethasone co-treated with 1-Methyl-3-isobutylxanthine co-treated with Indomethacin] results in increased positive regulation of sequestering of triglyceride, in Adipose Tissue, White, Stromal Cells, Cells, Cultured (PMID 25761413)
- Resveratrol inhibits the reaction [[INS1 protein co-treated with Triiodothyronine co-treated with Dexamethasone co-treated with 1-Methyl-3-isobutylxanthine co-treated with Indomethacin] results in increased positive regulation of sequestering of triglyceride], in Adipose Tissue, White, Stromal Cells, Cells, Cultured (PMID 25761413)
- [Indomethacin co-treated with Nitric Oxide deficiency] inhibits the reaction [Acetylcholine inhibits the reaction [Phenylephrine results in increased positive regulation of vasoconstriction]], in Kidney Glomerulus, Arterioles (PMID 21832210)
- [Indomethacin co-treated with Nitric Oxide deficiency] promotes the reaction [Streptozocin inhibits the reaction [Acetylcholine inhibits the reaction [Phenylephrine results in increased positive regulation of vasoconstriction]]], in Kidney Glomerulus, Arterioles (PMID 21832210)
- [Dexamethasone co-treated with 1-Methyl-3-isobutylxanthine co-treated with INS protein co-treated with Indomethacin] results in increased positive regulation of white fat cell proliferation, in Adipose Tissue, White, Cells, Cultured (PMID 27605626)
- KCNMA1 gene mutant form promotes the reaction [[Dexamethasone co-treated with 1-Methyl-3-isobutylxanthine co-treated with INS protein co-treated with Indomethacin] results in increased positive regulation of white fat cell proliferation], in Adipose Tissue, White, Cells, Cultured (PMID 27605626)
- paxilline inhibits the reaction [[Dexamethasone co-treated with 1-Methyl-3-isobutylxanthine co-treated with INS protein co-treated with Indomethacin] results in increased positive regulation of white fat cell proliferation], in Adipose Tissue, White, Cells, Cultured (PMID 27605626)
- Indomethacin inhibits the reaction [Ropivacaine results in increased regulation of blood pressure], in Mesenteric Arteries (PMID 16635112)
- Indomethacin results in decreased response to heat, in Body Regions (PMID 36736112)
- Indomethacin results in increased response to heat, in NIH 3T3 Cells (PMID 10701834)
- Indomethacin results in decreased response to organic substance, in Gastric Mucosa (PMID 32006539)
- [Indomethacin results in decreased response to organic substance] results in decreased susceptibility to [lupeol binds to stearic acid], in Gastric Mucosa (PMID 32006539)
- [Indomethacin binds to Cholinesterase Inhibitors] which results in decreased response to toxic substance, in Ear, Skin (PMID 21319177)
- [[Indomethacin binds to Cholinesterase Inhibitors] which results in decreased response to toxic substance] which results in decreased susceptibility to 2-chloroethyl ethyl sulfide, in Ear, Skin (PMID 21319177)
- [[Indomethacin binds to Cholinesterase Inhibitors] which results in decreased response to toxic substance] which results in decreased susceptibility to Tetradecanoylphorbol Acetate, in Ear, Skin (PMID 21319177)
- [Indomethacin binds to Neostigmine analog] which results in decreased response to toxic substance, in Ear, Skin (PMID 21319177)
- [[Indomethacin binds to Neostigmine analog] which results in decreased response to toxic substance] which results in decreased susceptibility to 2-chloroethyl ethyl sulfide, in Ear, Skin (PMID 21319177)
- Indomethacin results in decreased response to toxic substance, in Ear, Skin (PMID 21319177)
- [Indomethacin results in decreased response to toxic substance] which results in decreased susceptibility to Tetradecanoylphorbol Acetate, in Ear, Skin (PMID 21319177)
- [Berberine co-treated with Water deficiency co-treated with NG-Nitroarginine Methyl Ester co-treated with Indomethacin co-treated with Iohexol] results in increased superoxide dismutase activity, in Kidney Cortex (PMID 38705399)
- [Indomethacin binds to 3,3-dimethylbutan-1-ol] which results in increased tissue regeneration, in Skin (PMID 29127031)
- [1-Methyl-3-isobutylxanthine co-treated with Dexamethasone co-treated with INS protein co-treated with Indomethacin] results in increased triglyceride biosynthetic process, in 3T3-L1 Cells (PMID 30055130)
- hispidulin inhibits the reaction [[1-Methyl-3-isobutylxanthine co-treated with Dexamethasone co-treated with INS protein co-treated with Indomethacin] results in increased triglyceride biosynthetic process], in 3T3-L1 Cells (PMID 30055130)
- Indomethacin inhibits the reaction [20-hydroxy-5,8,11,14-eicosatetraenoic acid results in increased vasodilation], in Basilar Artery (PMID 16782846)
- [Dexamethasone co-treated with 1-Methyl-3-isobutylxanthine co-treated with INS protein co-treated with Indomethacin co-treated with Rosiglitazone co-treated with Triiodothyronine] results in increased white fat cell differentiation, in Adipose Tissue, White, Cells, Cultured (PMID 27605626)
- [INS protein co-treated with Dexamethasone co-treated with 1-Methyl-3-isobutylxanthine co-treated with Rosiglitazone co-treated with Indomethacin] results in increased white fat cell differentiation, in 3T3-L1 Cells (PMID 33412187)
- KCNMA1 gene mutant form promotes the reaction [[Dexamethasone co-treated with 1-Methyl-3-isobutylxanthine co-treated with INS protein co-treated with Indomethacin co-treated with Rosiglitazone co-treated with Triiodothyronine] results in increased white fat cell differentiation], in Adipose Tissue, White, Cells, Cultured (PMID 27605626)
- Rifampin inhibits the reaction [[INS protein co-treated with Dexamethasone co-treated with 1-Methyl-3-isobutylxanthine co-treated with Rosiglitazone co-treated with Indomethacin] results in increased white fat cell differentiation], in 3T3-L1 Cells (PMID 33412187)
